NanR regulon
Bacteroides vulgatus ATCC 8482, RegPrecise 3

Biological process: Sialic acid utilization; N-acetylglucosamine utilization
Effector: N-acetylglucosamine; N-acetylneuraminic acid
Regulator family: ROK
Regulator locus tag: BVU_4116
Regulog: NanR - Bacteroidaceae
Regulator type: Transcription factor
Regulation mode: repressor
Size: 18 genes in 5 operons
Method: comparative genomics reconstruction; positions are relative to the first gene's start codon

Regulated operons:
- nanH-nahA-estA-estS-bmnA-nahB. Site: ATTTCAATAAAAACTTTTATTTT at -47 (score 4.8). Genes: nanH (BVU_4143): Sialidase (EC 3.2.1.18); nahA (BVU_4142): Beta-hexosaminidase (EC 3.2.1.52); estA (BVU_4141): Sialate-O-acetyltransferase; estS (BVU_4140): Sialic acid-specific 9-O-acetylesterase; bmnA (BVU_4139): Beta-mannosidase (EC 3.2.1.25); nahB (BVU_4138): Beta-hexosaminidase (EC 3.2.1.52).
- nanR. Site: AAACTAAATTTATTTATTAATAA at -190 (score 5.5). Genes: nanR (BVU_4116): Putative N-acetylglucosamine repressor of sialic acid catabolism, ROK family.
- susC_Nan-1-susD_Nan-1-GH43. Sites: AAGTTCATTTAATTTTTTAATTA at -38 (score 5); TTAATAAATTACTAATTTATGAA at -18 (score 5.1); TAATTATGAAAGTATTTTATTAT at -5 (score 5). Genes: susC_Nan-1 (BVU_2029): TonB-dependent outer membrane transporter of sialic acid oligomers; susD_Nan-1 (BVU_2030): Outer membrane polysaccharide binding protein for sialic acid oligomers; GH43 (BVU_2031): Glycosyl hydrolase family 43, five-bladed beta-propellor domain.
- nanA-nanE-II-nanT-II-nagB-nagB-II. Sites: TTATTAATAAATAAATTTAGTTT at -111 (score 5.5); TTAATAAATAAATTTAGTTTTTA at -108 (score 5.2); TAAGTAATATAAAATATTCATTT at -40 (score 4.8). Genes: nanA (BVU_4117): N-acetylneuraminate lyase (EC 4.1.3.3); nanE-II (BVU_4118): N-acetylmannosamine 2-epimerase; nanT-II (BVU_4119): Predicted N-acetyl-neuraminate transporter, MFS family; nagB (BVU_4120): Glucosamine-6-phosphate deaminase (EC 3.5.99.6); nagB-II (BVU_4121): Glucosamine-6-phosphate deaminase (EC 3.5.99.6) / putative N-acetylglucosaminylphosphatidylinositol de-N-acetylase ( EC:3.5.1.89).
- fucA-susC_Nan-5-susD_Nan-5. Site: TTTTTAATAAATTATTTTATTAA at -92 (score 6.1). Genes: fucA (BVU_2433): Alpha-L-fucosidase (EC 3.2.1.51); susC_Nan-5 (BVU_2432): TonB-dependent outer membrane transporter of sialic acid oligomers; susD_Nan-5 (BVU_2431): Outer membrane polysaccharide binding protein for sialic acid oligomers.
